Disease: Cerebrotendinous xanthomatosis
KEGG disease H00151
Also called: Van Bogaert-Scherer-Epstein Disease
Category: Inherited metabolic disorder

Cerebrotendinous xanthomatosis (CTX) is an autosomal recessive lipid-storage disorder caused by deficient activity of CYP27A1 and characterized by formation of xanthomatous lesions in many tissues, particularly the brain, the lens of the eye, and tendons.

## Genes
* CYP27A1 (cytochrome P450 family 27 subfamily A member 1)

## Pathways
* Primary bile acid biosynthesis (hsa00120)

## Networks
* Bile acid biosynthesis (nt06022)

## Parent group
* Congenital bile acid synthesis defect
* Xanthoma

## Classification
* Human diseases in ICD-11 classification > 05 Endocrine, nutritional or metabolic diseases > Metabolic disorders > Inborn errors of metabolism > 5C52  Inborn errors of lipid metabolism
* Pathway-based classification of diseases > Lipid/glycolipid metabolism > nt06022  Bile acid biosynthesis

## Cross-references
* ICD-11: 5C52.11
* MeSH: D019294
* OMIM: 213700

## References
* Gallus GN et al. Clinical and molecular diagnosis of cerebrotendinous xanthomatosis with a review of the mutations in the CYP27A1 gene. Neurol Sci 27:143-9 (2006) doi:10.1007/s10072-006-0618-7
* Moghadasian MH. Cerebrotendinous xanthomatosis: clinical course, genotypes and metabolic backgrounds. Clin Invest Med 27:42-50 (2004)
